Organism: Homo sapiens
Source: HPMR, subsubclass

Members (5):
- C3AR1, FPR1, FPR2, FPR3, GPR32

Category: Formyl peptide/fmlp/